iEcSMS35_1347: Glyoxylate Metabolism
Organism: Escherichia coli SMS-3-5
4 reactions and 4 genes.

- 2 Glyoxylate + H+ => 2-Hydroxy-3-oxopropanoate + CO2 in the cytosol. Glyoxalate carboligase (EC 4.1.1.47), encoded by gcl.
- ATP + (R)-Glycerate => 3-Phospho-D-glycerate + ADP + H+ in the cytosol. Glycerate kinase (EC 2.7.1.31), encoded by EcSMS35_0559.
- Glyoxylate + H+ + NADH => Glycolate + NAD+ in the cytosol. Glycolate dehydrogenase (NAD) (EC 1.1.1.79, 1.1.1.26, 1.1.1.29), encoded by tkrA or EcSMS35_2100.
- Glyoxylate + H+ + NADPH => Glycolate + NADP+ in the cytosol. Glycolate dehydrogenase (NADP) (EC 1.1.1.79), encoded by EcSMS35_2100 or tkrA.